Pathway: GMP biosynthesis via salvage pathway
Organism: Rhodopseudomonas palustris (strain BisB18)

Class: Purine metabolism

Sub-pathway: GMP from guanine
Step 1 of 1: Xanthine-guanine phosphoribosyltransferase, gene gpt (RPC_3155), UniProt Q212I9, EC 2.4.2.-, 2.4.2.22
  guanine + 5-phospho-alpha-D-ribose 1-diphosphate => GMP + diphosphate [RHEA:25424]
  xanthine + 5-phospho-alpha-D-ribose 1-diphosphate => XMP + diphosphate [RHEA:10800]
  hypoxanthine + 5-phospho-alpha-D-ribose 1-diphosphate => IMP + diphosphate [RHEA:17973]
  Cofactors: Mg(2+)
  Location: Cell inner membrane; Peripheral membrane protein
  Function: Purine salvage pathway enzyme that catalyzes the transfer of the ribosyl-5-phosphate group from 5-phospho-alpha-D-ribose 1-diphosphate (PRPP) to the N9 position of the 6-oxopurines guanine and xanthine to form the corresponding ribonucleotides GMP (guanosine 5'-monophosphate) and XMP (xanthosine 5'-monophosphate), with the release of PPi. To a lesser extent, also acts on hypoxanthine.
  Evidence for the pathway: by sequence model
